MNXR108611: [xanthine-dehydrogenase]:glutathione-disulfide S-oxidoreductase

Reaction: glutathione disulfide + [Xanthine dehydrogenase] = 2 glutathione + [Xanthine oxidase]
Not balanced or not checked.
Compounds:
- glutathione disulfide (MNXM1371191; chebi:58297), C20H30N6O12S2, charge -2, SMILES [NH3+][C@@H](CCC(=O)N[C@@H](CSSC[C@H](NC(=O)CC[C@H]([NH3+])C(=O)[O-])C(=O)NCC(=O)[O-])C(=O)NCC(=O)[O-])C(=O)[O-]
- [Xanthine dehydrogenase] (MNXM8237; keggC:C03544)
- glutathione (MNXM490899; chebi:57925), C10H16N3O6S, charge -1, SMILES [NH3+][C@@H](CCC(=O)N[C@@H](CS)C(=O)NCC(=O)[O-])C(=O)[O-]
- [Xanthine oxidase] (MNXM8238; keggC:C02756)
EC numbers: 1.8.4.7 (enzyme-thiol transhydrogenase (glutathione-disulfide))

The same reaction in each source database:
- KEGG R04039 ([xanthine-dehydrogenase]:glutathione-disulfide S-oxidoreductase): [Xanthine dehydrogenase] + Glutathione disulfide <=> [Xanthine oxidase] + 2 Glutathione
- ModelSEED rxn06564 ([xanthine-dehydrogenase]:glutathione-disulfide S-oxidoreductase; R04039): Oxidized glutathione + [Xanthine dehydrogenase] = 2 GSH + [Xanthine oxidase]
